Relations of Homo sapiens ABCA6 in Comparative Toxicogenomics Database, through Pathway Commons

ABCA6 is affected by 1-chloro-2,4-dinitrobenzene [PMID 17374397]; 4,4'-sulfonyldiphenol [PMID 30616060]; 4-(ethoxymethylene)-2-phenyloxazol-5-one [PMID 17374397]; Docetaxel [PMID 19944135]; O-methyleugenol [PMID 32234424]; aflatoxin B1 [PMID 22100608, 27153756]; benzo[a]pyrene [PMID 27901495, 32234424]; bisphenol F [PMID 34186270]; cadmium atom [PMID 24376830]; carbamazepine [PMID 17112801, 25979313]; cyclosporin A [PMID 27989131]; dexamethasone [PMID 25047013]; doxorubicin [PMID 29803840]; eugenol [PMID 17374397]; nickel atom [PMID 24768652]; nickel sulfate [PMID 16780908, 17374397]; paracetamol [PMID 21420995, 29067470]; perfluorononanoic acid [PMID 32588087]; perfluorooctane-1-sulfonic acid [PMID 27153767]; phenobarbital [PMID 19159669]; progesterone [PMID 21795739]; sodium arsenite [PMID 29301061, 37682722]; sodium dodecyl sulfate [PMID 20713136]; valproic acid [PMID 29154799, 29501571].